EC 7.2.2.21: Cd(2+)-exporting ATPase

Reaction catalysed:
- Cd(2+)(in) + ATP + H2O = Cd(2+)(out) + ADP + phosphate + H(+)
Other names: cadmium-exporting ATPase; cadmium-translocating P-type ATPase
Comments:
- A P-type ATPase that undergoes covalent phosphorylation during the transport cycle.
- This enzyme occurs in protozoa, fungi and plants.
- Formerly EC 3.6.3.3.
Class: Translocases (EC 7.-.-.-) > Catalysing the translocation of inorganic cations (EC 7.2.-.-) > Linked to the hydrolysis of a nucleoside triphosphate (EC 7.2.2.-)
Rhea reactions: Cd(2+)(in) + ATP + H2O = Cd(2+)(out) + ADP + phosphate + H(+) (RHEA:12132)

Swiss-Prot proteins (19 in 14 organisms):
- Alkalihalophilus pseudofirmus (strain ATCC BAA-2126 / JCM 17055 / OF4) (Bacillus pseudofirmus): cadA (P30336)
- Arabidopsis thaliana (Mouse-ear cress): HMA1 (Q9M3H5), HMA2 (Q9SZW4), HMA3 (P0CW78), HMA4 (O64474)
- Bacillus subtilis (strain 168): cadA (O32219)
- Escherichia coli (strain K12): zntA (P37617)
- Helicobacter felis: cadA (Q9RQB4)
- Helicobacter pylori (strain ATCC 700392 / 26695) (Campylobacter pylori): cadA (Q59465)
- Helicobacter pylori (strain J99 / ATCC 700824) (Campylobacter pylori J99): cadA (Q9ZL53)
- Listeria monocytogenes: cadA (Q60048)
- Listeria monocytogenes serovar 1/2a (strain ATCC BAA-679 / EGD-e): cadA (P58414)
- Oryza sativa subsp. japonica (Rice): HMA2 (A3BF39), HMA3 (Q8H384)
- Saccharomyces cerevisiae (strain ATCC 204508 / S288c) (Baker's yeast): PCA1 (P38360)
- Shigella sonnei (strain Ss046): zntA (Q3YW59)
- Staphylococcus aureus: cadA (P20021), cadA (P37386)
- Staphylococcus aureus (strain MRSA252): cadA (Q6GIX1)
